# KHDRBS1 (KH RNA binding domain containing, signal transduction associated 1)

Organism: Homo sapiens
Source: TRRUST v2
Content: regulatory links found by sentence-based text mining and checked by hand

Activated targets (2):
- LEP (leptin): PMID 21672929
- IGF2 (insulin like growth factor 2): PMID 12849008

Targets, direction not stated (1):
- AR (androgen receptor): PMID 18273831
